Pathway figure: Predicting lupus membranous nephritis using reduced picolinic acid to tryptophan ratio as a urinary biomarker
Paper: Predicting lupus membranous nephritis using reduced picolinic acid to tryptophan ratio as a urinary biomarker. Krittima Anekthanakul, et al. iScience. 2021 Nov 19;24(11):103355. PMC8590081, F6

Caption: Associated metabolic pathways of candidate metabolites in the progression of LN involved in kynurenine pathway, glycolysis, and TCA cycleData are shown as ns (not significant) = p value > 0.05, ∗ = p value < 0.05, ∗∗ = p value < 0.01, ∗∗∗ = p value < 0.001, and ∗∗∗∗ = p value < 0.0001), determined by Mann–Whitney U test. Figure was created with BioRender.com.
